# Psychosine
KEGG compound C01747
Also called: Galactosylsphingosine; O-Galactosylsphingosine

Properties:
* Formula: C24H47NO7
* Exact mass: 461.3353
* Mol weight: 461.63

Reactions:
* UDP-alpha-D-galactose + Sphingosine <=> UDP + Psychosine (R01928, EC 2.4.1.23, 2.4.1.47)
* 3'-Phosphoadenylyl sulfate + Psychosine <=> Adenosine 3',5'-bisphosphate + Psychosine sulfate (R03700, EC 2.8.2.13)
* Psychosine + H2O <=> D-Galactose + Sphingosine (R13179, EC 3.2.1.46)

Pathways:
* Sphingolipid metabolism (map00600)
* Metabolic pathways (map01100)

Networks:
* Sphingolipid degradation (nt06014)
* Lysosome (nt06551)

Classification:
* Lipids > SP  Sphingolipids > SP01 Sphingoid bases > SP0108 Sphingoid base analogs
* Lipids > SP  Sphingolipids > SP07 Basic glycosphingolipids

Cross-references:
* CAS: 2238-90-6
* PubChem: 4881
* ChEBI: 16874
* LIPIDMAPS: LMSP07000001
* J-GLOBAL: J39.570F
